Organism: Escherichia coli K-12 MG1655
EC: 2.7.1.25
General function: Involved in adenylylsulfate kinase activity
Specific function: Catalyzes the synthesis of activated sulfate

Pathways
Sulfur metabolism (PW000922); cysteine biosynthesis (PW000800); sulfur metabolism (butanesulfonate) (PW000923); sulfur metabolism (ethanesulfonate) (PW000925); sulfur metabolism (isethionate) (PW000926); sulfur metabolism (methanesulfonate) (PW000927); sulfur metabolism (propanesulfonate) (PW000924)

Metabolites
3'-Phosphoadenylylselenate; Adenosine phosphosulfate; Adenosine triphosphate; Adenylylselenate; ADP; Hydrogen ion; Phosphoadenosine phosphosulfate

Gene Ontology
Function: adenyl nucleotide binding; adenyl ribonucleotide binding; ATP binding; binding; catalytic activity; kinase activity; nucleoside binding; purine nucleoside binding; transferase activity; transferase activity, transferring phosphorus-containing groups
Process: cellular metabolic process; metabolic process; sulfate assimilation; sulfur metabolic process

References
PMID 9278503, PMID 16738553, PMID 2828368, PMID 1316900, PMID 1332767

Protein: Adenylyl-sulfate kinase (cysC, b2750, UniProt P0A6J1); also called APS kinase, ATP adenosine-5'-phosphosulfate 3'-phosphotransferase, Adenosine-5'-phosphosulfate kinase